Reaction: H2O + 1-Oleoylglycerophosphocholine <-> Choline + 1-Oleoylglycerol 3-phosphate (SABIO-RK)
MetaNetX Reaction: MNXR131911

Corynebacterium pseudotuberculosis: sphingomyelin phosphodiesterase D (EC 3.1.4.41).
  1-Oleoylglycerophosphocholine + H2O => Choline + 1-Oleoylglycerol 3-phosphate; rate law Michaelis-Menten; recombinant; pH 7.4, 37 °C; Vmax 1.1e-06 ± 3.333e-08 mol s^-1 g^-1, Km(1-Oleoylglycerophosphocholine) 2.18e-05 ± 3e-06 M, concentration(1-Oleoylglycerophosphocholine) 0 to 0.00045 M, concentration(Mg2+) 0.001 M
Loxosceles laeta: sphingomyelin phosphodiesterase D (EC 3.1.4.41), Q8I914. Source: Spider and bacterial sphingomyelinases D target cellular lysophosphatidic acid receptors by hydrolyzing lysophosphatidylcholine (PMID 14732720).
  H2O + 1-Oleoylglycerophosphocholine => 1-Oleoylglycerol 3-phosphate + Choline; cofactor Mg2+; rate law Michaelis-Menten; recombinant; pH 7.4, 37 °C; concentration(1-Oleoylglycerophosphocholine) 0 to 0.00045 M, concentration(Mg2+) 0.001 M, Km(1-Oleoylglycerophosphocholine) 4.44e-05 ± 2.5e-06 M, Vmax 3.533e-06 ± 1e-07 mol s^-1 g^-1
Also curated for: Corynebacterium pseudotuberculosis EC 3.1.4.41 sphingomyelin phosphodiesterase D (PMID 14732720).